Angiogenesis

Organism: multiple species (generic pathway)
Source: PANTHER Pathway P00005

This diagram represents several receptors and signaling pathways that have been identified as key mediators of angiogenesis, which is the process of blood vessel generation and maturation.
Medline=11282421
Medline=11283723
Medline=11741095
Medline=12213597
Medline=12549854
Medline=12778165
Medline=12807741
Medline=12865906
Medline=13678960
Medline=14988924
PMID: 11282421
PMID: 11283723
PMID: 11741095
PMID: 12213597
PMID: 12549854
PMID: 12778165
PMID: 12807741
PMID: 12865906
PMID: 13678960
PMID: 14988924

Steps (the source gives no order; links and order are inferred where one step's product is used by another):

(1) Heterodimer association
Equation: FGFR-1 [plasma membrane] + FGF → Complex (FGFR-1/FGF) [plasma membrane]
Where:
  FGFR-1: family of Homo sapiens FGFR1; Bos taurus FGFR1; Canis lupus familiaris FGFR1; Danio rerio fgfr1a; Gallus gallus FGFR1; Macaca mulatta FGFR1; Mus musculus Fgfr1; Ornithorhynchus anatinus FGFR1; Pan troglodytes FGFR1; Rattus norvegicus Fgfr1
  FGF: family of Homo sapiens FGF1; Bos taurus FGF1; Gallus gallus FGF2, FGF1; Macaca mulatta FGF2; Monodelphis domestica FGF2; Mus musculus Fgf1, Fgf2; Pan troglodytes FGF1; Rattus norvegicus Fgf1, Fgf2
  Complex (FGFR-1/FGF) = complex of FGFR-1 {active}, FGF
Next: step 2, step 5, step 42, step 31

(2) State transition
Equation: Crk → Crk {active}
Location: plasma membrane
Enzyme or catalyst: Complex (FGFR-1/FGF)
Where:
  Crk: family of Homo sapiens CRK, CRKL; Anopheles gambiae AGAP009499; Bos taurus CRK; Caenorhabditis elegans ced-2; Canis lupus familiaris CRKL; Danio rerio crkl; Drosophila melanogaster Crk; Gallus gallus CRK; Mus musculus Crkl, Crk; Ornithorhynchus anatinus CRKL, CRK; Pan troglodytes CRKL; Rattus norvegicus Crkl, Crk; Xenopus tropicalis crkl, crk
Next: step 3

(3) State transition
Equation: FRS-2 → FRS-2 {active}
Location: plasma membrane
Enzyme or catalyst: Crk {active}
Where:
  FRS-2: family of Homo sapiens FRS2, FRS3; Bos taurus FRS2, FRS3; Canis lupus familiaris FRS2, FRS3; Gallus gallus FRS2; Monodelphis domestica FRS2; Mus musculus Frs2, Frs3; Pan troglodytes FRS3, FRS2; Rattus norvegicus Frs2
Next: step 4

(4) State transition
Equation: Shp-2 → Shp-2 {active}
Location: plasma membrane
Enzyme or catalyst: FRS-2 {active}
Next: step 43, step 24

(5) State transition
Equation: Src → Src {active}
Location: plasma membrane
Enzyme or catalyst: Complex (FGFR-1/FGF)
Where:
  Src: family of Homo sapiens SRC; Anopheles gambiae AGAP006510; Bos taurus SRC; Canis lupus familiaris SRC; Drosophila melanogaster Src64B; Gallus gallus SRC; Monodelphis domestica SRC; Mus musculus Src; Pan troglodytes SRC; Rattus norvegicus Src

(6) Heterodimer association
Equation: VEGFR-2 [plasma membrane] + VEGF → Complex (VEGFR-2/VEGF) [plasma membrane]
Where:
  VEGFR-2: family of Homo sapiens KDR; Bos taurus KDR; Canis lupus familiaris KDR; Danio rerio kdrl; Gallus gallus KDR, FLT4; Macaca mulatta KDR; Mus musculus Kdr; Pan troglodytes KDR
  VEGF: family of Homo sapiens VEGFA; Danio rerio vegfaa; Gallus gallus VEGFA; Mus musculus Vegfa
  Complex (VEGFR-2/VEGF) = complex of VEGFR-2 {active}, VEGF
Next: step 8, step 12, step 7, step 13, step 11, step 14, step 15

(7) State transition
Equation: PLC-gamma → PLC-gamma {active}
Location: plasma membrane
Enzyme or catalyst: Complex (VEGFR-2/VEGF)
Where:
  PLC-gamma: family of Homo sapiens PLCG2, PLCG1; Bos taurus PLCG2, PLCG1; Caenorhabditis briggsae A0AAE9J6A1; Caenorhabditis elegans plc-3; Canis lupus familiaris PLCG2, PLCG1; Drosophila melanogaster sl; Macaca mulatta PLCG1, PLCG2; Monodelphis domestica PLCG1, PLCG2; Mus musculus Plcg2, Plcg1; Pan troglodytes PLCG2, PLCG1; Rattus norvegicus Plcg1
Next: step 32, step 33

(8) State transition
Equation: p38MAPK → p38MAPK {active}
Location: plasma membrane
Enzyme or catalyst: Complex (VEGFR-2/VEGF)
Where:
  p38MAPK: family of Homo sapiens MAPK14; Bos taurus MAPK14; Canis lupus familiaris MAPK14; Danio rerio mapk14b, mapk14a; Macaca mulatta MAPK14; Monodelphis domestica MAPK14; Mus musculus Mapk14; Pan troglodytes MAPK14; Rattus norvegicus Mapk14
Next: step 9

(9) State transition
Equation: MAPKAPK2/3 → MAPKAPK2/3 {active}
Location: plasma membrane
Enzyme or catalyst: p38MAPK {active}
Where:
  MAPKAPK2/3: family of Homo sapiens MAPKAPK2, MAPKAPK3; Anopheles gambiae AGAP029902; Bos taurus MAPKAPK3, MAPKAPK2; Caenorhabditis elegans mak-2; Drosophila melanogaster MAPk-Ak2; Gallus gallus MAPKAPK2; Macaca mulatta MAPKAPK2; Mus musculus Mapkapk2, Mapkapk3; Ornithorhynchus anatinus MAPKAPK2; Pan troglodytes MAPKAPK3, MAPKAPK2; Rattus norvegicus Mapkapk3
Next: step 10

(10) State transition
Equation: HSP27 → HSP27 {active}
Location: plasma membrane
Enzyme or catalyst: MAPKAPK2/3 {active}
Where:
  HSP27: family of Homo sapiens HSPB1, CRYAA, CRYAB; Anopheles gambiae 1276232, 1269956, 1276231, 1269953; Bos taurus CRYAA, HSPB2, CRYAB; Canis lupus familiaris CRYAA, CRYAB, HSPB2; Ciona intestinalis LOC100177240; Danio rerio cryaba, cryaa; Gallus gallus CRYAB, CRYAA; Macaca mulatta CRYAB; Monodelphis domestica CRYAA, HSPB2; Mus musculus Hspb2, Cryaa, Hspb1, Cryab; Pan troglodytes CRYAA, HSPB2, CRYAB; Rattus norvegicus Hspb2, Hspb1, Cryab

(11) State transition
Equation: FAK → FAK {active}
Location: plasma membrane
Enzyme or catalyst: Complex (VEGFR-2/VEGF)
Where:
  FAK: family of Homo sapiens PTK2; Bos taurus PTK2; Caenorhabditis briggsae A0AAE9J3M1; Caenorhabditis elegans kin-32; Canis lupus familiaris PTK2; Danio rerio ptk2ab; Gallus gallus PTK2; Mus musculus Ptk2; Pan troglodytes PTK2; Rattus norvegicus Ptk2
Next: step 25

(12) State transition
Equation: PI3K → PI3K {active}
Location: plasma membrane
Enzyme or catalyst: Complex (VEGFR-2/VEGF)
Where:
  PI3K: family of Homo sapiens PIK3C2A, PIK3R1, PIK3CB, PIK3CD, PIK3R3, PIK3C2B, PIK3R2, PIK3C3, PIK3CA, PIK3CG; Anopheles gambiae AGAP011036, AGAP010273; Bos taurus PIK3R2, PIK3CA, PIK3CB, PIK3C3, PIK3CD, PIK3R1, PIK3R3, PIK3C2B; Caenorhabditis elegans piki-1, vps-34, age-1; Canis lupus familiaris LOC100856339, PIK3C3, PIK3R1, PIK3CG, PIK3CA, PIK3CB, PIK3R2; Dictyostelium discoideum pikC, pikE, pikA, pikB; Drosophila melanogaster Pi3K92E, Pi3K68D, Pi3K21B; Gallus gallus PIK3R1, PIK3CA; Macaca mulatta PIK3CB, PIK3R1, PIK3CG, PIK3R2, PIK3CD, PIK3C3, PIK3C2A, PIK3CA; Monodelphis domestica PIK3R1, PIK3C3, PIK3C2B, PIK3CA, A0A5F8GWH0; Mus musculus Pik3cg, Pik3c2b, Pik3r2, Pik3cb, Pik3ca, Pik3cd, Pik3c2a, Pik3r3, Pik3r1, Pik3c3, Pik3c2g; Ornithorhynchus anatinus PIK3R3, PIK3CA, PIK3CB, PIK3C3; Pan troglodytes PIK3CA, PIK3CB, PIK3R2, PIK3R3, PIK3C3, PIK3R1, PIK3C2A, PIK3CG; Rattus norvegicus Pik3r2, Pik3c2g, Pik3r3, Pik3cb, Pik3c3, Pik3cg, Pik3c2b, Pik3c2a, Pik3ca, Pik3cd; Xenopus tropicalis pik3ca

(13) State transition
Equation: Src → Src {active}
Location: plasma membrane
Enzyme or catalyst: Complex (VEGFR-2/VEGF)

(14) State transition
Equation: Sck → Sck {active}
Location: plasma membrane
Enzyme or catalyst: Complex (VEGFR-2/VEGF)
Where:
  Sck: any of SHC2

(15) State transition
Equation: VRAP → VRAP {active}
Location: plasma membrane
Enzyme or catalyst: Complex (VEGFR-2/VEGF)
Where:
  VRAP: family of Homo sapiens SH2D2A; Macaca mulatta SH2D2A; Mus musculus Sh2d2a; Pan troglodytes SH2D2A

(16) State transition
Equation: Ang-1 → Ang-1 {active}
Inhibitors (-): Ang-2
Where:
  Ang-1: family of Homo sapiens ANGPT1; Danio rerio angpt1; Macaca mulatta ANGPT1; Monodelphis domestica ANGPT1; Mus musculus Angpt1; Pan troglodytes ANGPT1
  Ang-2: family of Homo sapiens ANGPT2; Bos taurus ANG2; Canis lupus familiaris ANGPT2; Danio rerio angpt2b; Macaca mulatta ANGPT2; Monodelphis domestica ANGPT2; Mus musculus Angpt2; Ornithorhynchus anatinus ANGPT2; Pan troglodytes ANGPT2; Rattus norvegicus Angpt2
Next: step 17

(17) Heterodimer association
Equation: Ang-1 {active} + Tie2 [plasma membrane] → Complex (Tie2/Ang-1) {form 2} [plasma membrane]
Where:
  Tie2: family of Homo sapiens TEK; Bos taurus TEK; Canis lupus familiaris TEK; Danio rerio tek; Macaca mulatta TEK; Mus musculus Tek; Pan troglodytes TEK; Rattus norvegicus Tek
  Complex (Tie2/Ang-1) {form 2} = complex of Tie2 {active}, Ang-1
Next: step 19, step 26, step 27, step 18, step 28, step 23, step 29

(18) State transition
Equation: Shp-2 → Shp-2 {active}
Location: plasma membrane
Enzyme or catalyst: Complex (Tie2/Ang-1) {form 2}
Next: step 43, step 24

(19) State transition
Equation: Dok-R → Dok-R {active}
Location: plasma membrane
Enzyme or catalyst: Complex (Tie2/Ang-1) {form 2}
Where:
  Dok-R: family of Homo sapiens DOK2, DOK1, DOK3; Macaca mulatta DOK3, DOK2; Mus musculus Dok2, Dok3, Dok1; Pan troglodytes DOK2, DOK1; Rattus norvegicus Dok1, Dok3, Dok2
Next: step 20, step 51, step 22

(20) State transition
Equation: Nck → Nck {active}
Location: plasma membrane
Enzyme or catalyst: Dok-R {active}
Where:
  Nck: family of Homo sapiens NCK2, NCK1; Bos taurus NCK1; Canis lupus familiaris NCK1; Gallus gallus NCK1; Macaca mulatta NCK2; Monodelphis domestica NCK1, NCK2; Mus musculus Nck2, Nck1; Pan troglodytes NCK1, NCK2; Rattus norvegicus Nck2; Xenopus tropicalis nck1
Next: step 21

(21) State transition
Equation: Pak → Pak {active}
Location: plasma membrane
Enzyme or catalyst: Nck {active}
Where:
  Pak: family of Homo sapiens PAK3, PAK2, PAK1; Bos taurus PAK3, PAK2, PAK1; Caenorhabditis elegans pak-1; Canis lupus familiaris PAK2, PAK1; Gallus gallus PAK3, PAK2, PAK1; Macaca mulatta PAK2, PAK1; Monodelphis domestica PAK3, F7CU42; Mus musculus Pak3, Pak1, Pak2; Ornithorhynchus anatinus PAK3; Pan troglodytes PAK3, PAK2; Rattus norvegicus Pak2, Pak1, Pak3; Xenopus tropicalis pak2

(22) State transition
Equation: RasGAP → RasGAP {active}
Location: plasma membrane
Enzyme or catalyst: Dok-R {active}
Where:
  RasGAP: family of Homo sapiens RASA1; Bos taurus RASA1; Macaca mulatta RASA1; Mus musculus Rasa1; Ornithorhynchus anatinus RASA1; Pan troglodytes RASA1; Rattus norvegicus Rasa1

(23) State transition
Equation: Grb7 → Grb7 {active}
Location: plasma membrane
Enzyme or catalyst: Complex (Tie2/Ang-1) {form 2}
Where:
  Grb7: family of Homo sapiens GRB7; Macaca mulatta GRB7; Mus musculus Grb7; Pan troglodytes GRB7; Rattus norvegicus Grb7
Next: step 24

(24) State transition
Equation: FAK → FAK {active}
Location: plasma membrane
Enzyme or catalyst: PI3K {active} | Shp-2 {active} | Grb7 {active}
Next: step 25

(25) State transition
Equation: Paxillin → Paxillin {active}
Location: plasma membrane
Enzyme or catalyst: FAK {active}
Where:
  Paxillin: family of Homo sapiens LPXN, TGFB1I1, PXN; Bos taurus TGFB1I1; Dictyostelium discoideum paxB, limB; Drosophila melanogaster CG31988, Pax; Gallus gallus PXN; Macaca mulatta TGFB1I1, LPXN; Mus musculus Tgfb1i1, Lpxn, Pxn; Pan troglodytes TGFB1I1, LPXN, PXN; Rattus norvegicus Tgfb1i1, Pxn, Lpxn

(26) State transition
Equation: Grb14 → Grb14 {active}
Location: plasma membrane
Enzyme or catalyst: Complex (Tie2/Ang-1) {form 2}
Where:
  Grb14: family of Homo sapiens GRB14; Mus musculus Grb14; Pan troglodytes GRB14; Rattus norvegicus Grb14

(27) State transition
Equation: Grb2 → Grb2 {active}
Location: plasma membrane
Enzyme or catalyst: Complex (Tie2/Ang-1) {form 2}
Where:
  Grb2: family of Homo sapiens GRAP; Bos taurus GRAP; Caenorhabditis briggsae A0AAE9FGQ9; Caenorhabditis elegans sem-5; Danio rerio grb2a, grb2b; Drosophila melanogaster drk; Mus musculus Grap, Grb2; Rattus norvegicus Grap

(28) State transition
Equation: PI3K → PI3K {active}
Location: plasma membrane
Enzyme or catalyst: Complex (Tie2/Ang-1) {form 2}

(29) State transition
Equation: Complex (Tie2/Ang-1) {form 2} → Complex (Tie2/Ang-1) {form 1}
Location: plasma membrane
Regulated by: VE-PTP
Where:
  Complex (Tie2/Ang-1) {form 1} = complex of Ang-1, Tie2
  VE-PTP: family of Homo sapiens PTPRB; Macaca mulatta PTPRB

(30) Heterodimer association
Equation: PDGF + PDGFR [plasma membrane] → Complex (PDGFR/PDGF) [plasma membrane]
Where:
  PDGF: family of Homo sapiens PDGFB, PDGFA, PDGFD, PDGFC; Bos taurus PDGFD, PDGFB; Canis lupus familiaris PDGFC, PDGFB; Danio rerio pdgfaa; Gallus gallus PDGFC, PDGF-B; Macaca mulatta PDGFD; Mus musculus Pdgfb, Pdgfc, Pdgfd, Pdgfa; Pan troglodytes PDGFD, PDGFC, PDGFB; Rattus norvegicus Pdgfc, Pdgfa
  PDGFR: family of Homo sapiens PDGFRB, PDGFRA; Bos taurus PDGFRB, PDGFRA; Canis lupus familiaris PDGFRB; Gallus gallus PDGFRA; Macaca mulatta PDGFRB; Mus musculus Pdgfrb, Pdgfra; Rattus norvegicus Pdgfrb, Pdgfra
  Complex (PDGFR/PDGF) = complex of PDGFR {active}, PDGF
Next: step 43, step 45, step 48, step 47, step 42, step 31

(31) State transition
Equation: PLC-gamma → PLC-gamma {active}
Location: plasma membrane
Enzyme or catalyst: Complex (FGFR-1/FGF) | Complex (PDGFR/PDGF)
Next: step 32, step 33

(32) Dissociation
Equation: PIP2 → DAG + IP3
Location: plasma membrane
Enzyme or catalyst: PLC-gamma {active}
Next: step 34, step 35, step 40

(33) Dissociation
Equation: PIP2 → DAG + IP3
Location: plasma membrane
Enzyme or catalyst: PLC-gamma {active}
Next: step 34, step 35, step 40

(34) State transition
Equation: PKC → PKC {active}
Location: plasma membrane
Enzyme or catalyst: DAG
Where:
  PKC: family of Homo sapiens PRKCB, PRKCD, PRKD2, PRKCI, PRKCE, PRKCG, PRKCQ, PRKCH, PRKCZ, PRKCA, PRKD3, PRKD1; Anopheles gambiae AGAP002748, AGAP012252; Bos taurus PRKCE, PRKD2, PRKCG, PRKD1, PRKCB, PRKCH, PRKCZ, PRKD3, PRKCQ; Caenorhabditis briggsae A0AAE9D595; Caenorhabditis elegans tpa-1, pkc-1, pkc-3, dkf-2; Canis lupus familiaris PRKCZ, PRKD3, PRKCH, PRKCD, PRKCQ; Danio rerio prkci; Drosophila melanogaster Pkc53E, PKD, inaC; Gallus gallus PRKCI, PRKCE, PRKD1, PRKCZ, PRKD3; Macaca mulatta PRKCE, PRKCQ, PRKCA, PRKCB, PRKCG, PRKD1, PRKD3; Monodelphis domestica A0A5F8GDI8, PRKD3, F6RA79; Mus musculus Prkcb, Prkce, Prkcq, Prkcd, Prkcz, Prkd3, Prkci, Prkd2, Prkcg, Prkd1, Prkch, Prkca; Pan troglodytes PRKCE, PRKCI, PRKCH, PRKD1, PRKCA, PRKD3, PRKCB; Rattus norvegicus Prkcg, Prkd3, Prkch, Prkcq, Prkci, Prkce, Prkcd, Prkd2, Prkcz; Xenopus tropicalis prkcb
Next: step 51, step 36, step 38, step 39

(35) State transition
Equation: PKC → PKC {active}
Location: plasma membrane
Enzyme or catalyst: DAG
Next: step 51, step 36, step 38, step 39

(36) State transition
Equation: SPK → SPK {active}
Location: plasma membrane
Enzyme or catalyst: PKC {active}
Where:
  SPK: family of Homo sapiens SPHK1, SPHK2; Macaca mulatta SPHK2; Mus musculus Sphk2, Sphk1; Rattus norvegicus Sphk2
Next: step 37

(37) State transition
Equation: Ras → Ras {active}
Location: plasma membrane
Enzyme or catalyst: SPK {active}
Where:
  Ras: family of Homo sapiens HRAS, NRAS; Anopheles gambiae 1269341; Bos taurus KRAS, NRAS; Caenorhabditis briggsae A0AAE9AFB2; Caenorhabditis elegans let-60; Danio rerio kras, hrasa, hrasb, nras; Dictyostelium discoideum rasG, rasB, rasC, rasD, rasS; Dictyostelium purpureum rasB, rasC, rasG, rasS, rasD; Drosophila melanogaster Ras85D; Gallus gallus HRAS, NRAS; Macaca mulatta HRAS; Monodelphis domestica F7F5X1, KRAS, NRAS; Mus musculus Hras, Nras; Nematostella vectensis NEMVEDRAFT_v1g247341; Pan troglodytes NRAS, HRAS; Rattus norvegicus Nras
Next: step 51, step 52, step 53

(38) State transition
Equation: PLA2 → PLA2 {active}
Location: plasma membrane
Enzyme or catalyst: PKC {active}
Where:
  PLA2: family of Homo sapiens PLA2G4A; Bos taurus PLA2G4A; Canis lupus familiaris PLA2G4A; Danio rerio pla2g4aa; Gallus gallus PLA2G4A; Macaca mulatta PLA2G4A, PLA2G4B; Monodelphis domestica F7CBU9; Mus musculus Pla2g4a; Ornithorhynchus anatinus PLA2G4A; Pan troglodytes PLA2G4A; Rattus norvegicus Pla2g4a

(39) State transition
Equation: PLD → PLD {active}
Location: plasma membrane
Enzyme or catalyst: PKC {active}
Where:
  PLD: family of Homo sapiens PLD2, PLD1; Anopheles gambiae AGAP010687; Bos taurus PLD2; Caenorhabditis briggsae A0AAE9J8I1; Caenorhabditis elegans pld-1; Canis lupus familiaris PLD1; Macaca mulatta PLD2, PLD1; Mus musculus Pld2, Pld1; Pan troglodytes PLD1, PLD2; Rattus norvegicus Pld2, Pld1

(40) Transport
Equation: IP3 [plasma membrane] → IP3 [endoplasmic reticulum]
Next: step 41

(41) Transport
Equation: Ca2+ [endoplasmic reticulum] → Ca2+ [plasma membrane]
Positive regulators: IP3 [endoplasmic reticulum]

(42) State transition
Equation: SHC → SHC {active}
Location: plasma membrane
Enzyme or catalyst: Complex (FGFR-1/FGF) | Complex (PDGFR/PDGF)
Where:
  SHC: family of Homo sapiens SHC1; Bos taurus SHC1; Macaca mulatta SHC1; Mus musculus Shc1; Pan troglodytes SHC1; Rattus norvegicus Shc1
Next: step 43

(43) State transition
Equation: GRB2 → GRB2 {active}
Location: plasma membrane
Enzyme or catalyst: SHC {active} | Shp-2 {active} | Complex (PDGFR/PDGF)
Next: step 44

(44) State transition
Equation: SOS-1 → SOS-1 {active}
Location: plasma membrane
Enzyme or catalyst: GRB2 {active}
Where:
  SOS-1: family of Homo sapiens SOS1, SOS2; Bos taurus SOS1; Canis lupus familiaris SOS1, SOS2; Dictyostelium discoideum gefA, gefY, gefR, gefB; Drosophila melanogaster Sos; Macaca mulatta SOS2; Monodelphis domestica SOS2, A0A5F8GMH3; Mus musculus Sos2, Sos1; Ornithorhynchus anatinus SOS2, SOS1; Pan troglodytes SOS1, SOS2; Rattus norvegicus Sos1, Sos2
Next: step 46

(45) State transition
Equation: GAP → GAP {active}
Location: plasma membrane
Enzyme or catalyst: Complex (PDGFR/PDGF)
Where:
  GAP: family of Homo sapiens RASA1; Bos taurus RASA1; Macaca mulatta RASA1; Mus musculus Rasa1; Ornithorhynchus anatinus RASA1; Pan troglodytes RASA1; Rattus norvegicus Rasa1
Next: step 46

(46) State transition
Equation: Ras → Ras {active}
Location: plasma membrane
Enzyme or catalyst: SOS-1 {active} | GAP {active}
Next: step 51, step 52, step 53

(47) State transition
Equation: JAK1 → JAK1 {active}
Location: plasma membrane
Enzyme or catalyst: Complex (PDGFR/PDGF)
Where:
  JAK1: family of Homo sapiens JAK1; Bos taurus JAK1; Canis lupus familiaris JAK1; Danio rerio jak1; Gallus gallus JAK1; Macaca mulatta JAK1; Mus musculus Jak1; Pan troglodytes JAK1; Rattus norvegicus Jak1
Next: step 67, step 68, step 69, step 70

(48) State transition
Equation: PI3K → PI3K {active}
Location: plasma membrane
Enzyme or catalyst: Complex (PDGFR/PDGF)

(49) Heterodimer association
Equation: Eph + EphR [plasma membrane] → Complex (EphR/Eph) [plasma membrane]
Where:
  Eph: family of Homo sapiens EFNB2, EFNB1; Bos taurus EFNB2, EFNB1; Canis lupus familiaris efnB2; Danio rerio efnb2b, efnb2a, efnb1; Gallus gallus EFNB2; Macaca mulatta EFNB1; Monodelphis domestica EFNB2; Mus musculus Efnb2, Efnb1; Pan troglodytes EFNB2; Rattus norvegicus Efnb1, Efnb2
  EphR: family of Homo sapiens EPHB1, EPHA3, EPHB2, EPHB3; Bos taurus EPHB3; Canis lupus familiaris EPHB3; Danio rerio ephb3; Gallus gallus EPHB2, EPHB3, EPHB1, EPHA3; Macaca mulatta EPHA3, EPHB3; Monodelphis domestica F7EAT1, EPHA3; Mus musculus Ephb1, Ephb3, Ephb2, Epha3; Ornithorhynchus anatinus EPHA3; Pan troglodytes EPHB3, EPHB2, EPHA3; Rattus norvegicus Epha3, Ephb3, Ephb1
  Complex (EphR/Eph) = complex of Eph, EphR {active}
Next: step 71, step 66, step 50

(50) State transition
Equation: Ras → Ras {active}
Location: plasma membrane
Enzyme or catalyst: Complex (EphR/Eph)
Next: step 51, step 52, step 53

(51) State transition
Equation: Raf → Raf {active}
Location: plasma membrane
Enzyme or catalyst: Ras {active} | PKC {active}
Inhibitors (-): Dok-R {active}
Where:
  Raf: family of Homo sapiens BRAF, ARAF, RAF1; Bos taurus BRAF; Caenorhabditis elegans lin-45; Canis lupus familiaris ARAF, RAF1; Drosophila melanogaster Raf; Gallus gallus BRAF, RAF1; Macaca mulatta ARAF, RAF1; Monodelphis domestica F7BRK5; Mus musculus Braf, Araf, Raf1; Pan troglodytes RAF1, BRAF; Rattus norvegicus Raf1, Araf
Next: step 54, step 55, step 56

(52) State transition
Equation: Raf → Raf {active}
Location: plasma membrane
Enzyme or catalyst: Ras {active}
Next: step 54, step 55, step 56

(53) State transition
Equation: Raf → Raf {active}
Location: plasma membrane
Enzyme or catalyst: Ras {active}
Next: step 54, step 55, step 56

(54) State transition
Equation: MEK → MEK {active}
Location: plasma membrane
Enzyme or catalyst: Raf {active}
Where:
  MEK: family of Homo sapiens MAP2K1, MAP2K2; Bos taurus MAPK6; Canis lupus familiaris A0A8I3NHW4; Danio rerio mapk1, mapk3; Macaca mulatta MAPK3; Mus musculus Mapk1, Mapk6, Map2k1, Map2k2; Rattus norvegicus Mapk1, Map2k1, Map2k2, Mapk6
Next: step 58, step 59, step 60, step 57

(55) State transition
Equation: MEK → MEK {active}
Location: plasma membrane
Enzyme or catalyst: Raf {active}
Next: step 58, step 59, step 60, step 57

(56) State transition
Equation: MEK → MEK {active}
Location: plasma membrane
Enzyme or catalyst: Raf {active}
Next: step 58, step 59, step 60, step 57

(57) State transition
Equation: MEKK1 → MEKK1 {active}
Location: plasma membrane
Enzyme or catalyst: MEK {active}
Where:
  MEKK1: family of Homo sapiens MAP3K1; Bos taurus MAP3K1; Macaca mulatta MAP3K1; Mus musculus Map3k1; Pan troglodytes MAP3K1; Rattus norvegicus Map3k1
Next: step 74, step 75

(58) State transition
Equation: Erk → Erk {active}
Location: plasma membrane
Enzyme or catalyst: MEK {active}
Where:
  Erk: family of Homo sapiens MAPK1, MAPK3; Bos taurus MAPK3; Canis lupus familiaris A0A8I3NHW4, MAPK1; Danio rerio mapk1, mapk3; Macaca mulatta MAPK3, MAPK1; Monodelphis domestica F7E823, MAPK3, MAPK1; Mus musculus Mapk1, Mapk3; Pan troglodytes MAPK3, MAPK1; Rattus norvegicus Mapk3, Mapk1
Next: step 61, step 62, step 63, step 64, step 65

(59) State transition
Equation: Erk → Erk {active}
Location: plasma membrane
Enzyme or catalyst: MEK {active}
Next: step 61, step 62, step 63, step 64, step 65

(60) State transition
Equation: Erk → Erk {active}
Location: plasma membrane
Enzyme or catalyst: MEK {active}
Next: step 61, step 62, step 63, step 64, step 65

(61) State transition
Equation: cPLA2 + Ca2+ → Complex (cPLA2_endsub/Ca2+_endsuper)
Location: plasma membrane
Enzyme or catalyst: Erk {active}
Where:
  cPLA2: family of Homo sapiens PLA2G4C, PLA2G4D, PLA2G4B, PLA2G4A; Bos taurus PLA2G4A; Canis lupus familiaris PLA2G4A; Danio rerio A0A8M9PK18, pla2g4aa; Gallus gallus PLA2G4A; Macaca mulatta PLA2G4A, PLA2G4B, PLA2G4D; Monodelphis domestica F7CBU9; Mus musculus Pla2g4c, Pla2g4a; Ornithorhynchus anatinus PLA2G4A; Pan troglodytes PLA2G4D, PLA2G4C, PLA2G4A; Rattus norvegicus Pla2g4a; Xenopus tropicalis pla2g4a
  Complex (cPLA2_endsub/Ca2+_endsuper) = complex of cPLA2 {active}, Ca2+

(62) State transition
Equation: Ets → Ets {active}
Location: nuclear membrane
Enzyme or catalyst: Erk {active} [plasma membrane]
Where:
  Ets: family of Homo sapiens ETS1; Macaca mulatta ETS1; Mus musculus Ets1; Ornithorhynchus anatinus ETS1; Rattus norvegicus Ets1; Xenopus tropicalis ets1

(63) State transition
Equation: HIF-1 → HIF-1 {active}
Location: nuclear membrane
Enzyme or catalyst: Erk {active} [plasma membrane]
Where:
  HIF-1: family of Homo sapiens HIF1A; Bos taurus HIF1A; Canis lupus familiaris HIF1A; Gallus gallus HIF1A; Macaca mulatta HIF1A; Mus musculus Hif1a; Pan troglodytes HIF1A; Rattus norvegicus Hif1a

(64) State transition
Equation: Ets → Ets {active}
Location: nuclear membrane
Enzyme or catalyst: Erk {active} [plasma membrane]

(65) State transition
Equation: Ets → Ets {active}
Location: nuclear membrane
Enzyme or catalyst: Erk {active} [plasma membrane]

(66) State transition
Equation: JAK1 → JAK1 {active}
Location: plasma membrane
Enzyme or catalyst: Complex (EphR/Eph)
Next: step 67, step 68, step 69, step 70

(67) State transition
Equation: STAT3 → STAT3 {active}
Location: nuclear membrane
Enzyme or catalyst: JAK1 {active} [plasma membrane]
Where:
  STAT3: family of Homo sapiens STAT3; Bos taurus STAT3; Canis lupus familiaris STAT3; Danio rerio stat3; Gallus gallus STAT3; Macaca mulatta STAT3; Monodelphis domestica F7BYN4; Mus musculus Stat3; Pan troglodytes STAT3; Rattus norvegicus Stat3

(68) State transition
Equation: STAT1 → STAT1 {active}
Location: nuclear membrane
Enzyme or catalyst: JAK1 {active} [plasma membrane]
Where:
  STAT1: family of Homo sapiens STAT1; Danio rerio stat1a; Macaca mulatta STAT1; Mus musculus Stat1; Pan troglodytes STAT1

(69) State transition
Equation: STAT1 → STAT1 {active}
Location: nuclear membrane
Enzyme or catalyst: JAK1 {active} [plasma membrane]

(70) State transition
Equation: STAT3 → STAT3 {active}
Location: nuclear membrane
Enzyme or catalyst: JAK1 {active} [plasma membrane]

(71) State transition
Equation: PI3K → PI3K {active}
Location: plasma membrane
Enzyme or catalyst: Complex (EphR/Eph)

(72) State transition
Equation: PAR → PAR {active}
Location: plasma membrane
Enzyme or catalyst: TF | FVIIa
Where:
  PAR: family of Homo sapiens F2R; Bos taurus F2R; Macaca mulatta NR1I2; Mus musculus F2r, Nr1i2; Pan troglodytes NR1I2; Rattus norvegicus Nr1i2, F2r
  TF: family of Homo sapiens F3; Bos taurus F3; Mus musculus F3; Pan troglodytes F3; Rattus norvegicus F3
  FVIIa: family of Homo sapiens F7; Bos taurus F7; Danio rerio f7; Mus musculus F7; Pan troglodytes F7
Next: step 73, step 82

(73) State transition
Equation: MEKK1 → MEKK1 {active}
Location: plasma membrane
Enzyme or catalyst: PAR {active}
Next: step 74, step 75

(74) State transition
Equation: JNKK1 → JNKK1 {active}
Location: plasma membrane
Enzyme or catalyst: MEKK1 {active}
Where:
  JNKK1: family of Homo sapiens MAP2K4; Danio rerio map2k4a; Macaca mulatta MAP2K4; Mus musculus Map2k4; Pan troglodytes MAP2K4
Next: step 76, step 77

(75) State transition
Equation: JNKK1 → JNKK1 {active}
Location: plasma membrane
Enzyme or catalyst: MEKK1 {active}
Next: step 76, step 77

(76) State transition
Equation: JNK1 → JNK1 {active}
Location: plasma membrane
Enzyme or catalyst: JNKK1 {active}
Where:
  JNK1: family of Homo sapiens MAPK8; Bos taurus MAPK10; Danio rerio mapk8b; Drosophila melanogaster bsk; Gallus gallus MAPK10, MAPK8; Macaca mulatta MAPK8; Mus musculus Mapk8; Pan troglodytes MAPK8
Next: step 78, step 79

(77) State transition
Equation: JNK1 → JNK1 {active}
Location: plasma membrane
Enzyme or catalyst: JNKK1 {active}
Next: step 78, step 79

(78) State transition
Equation: c-Jun → c-Jun {active}
Location: nuclear membrane
Enzyme or catalyst: JNK1 {active} [plasma membrane]
Where:
  c-Jun: family of Homo sapiens JUN; Bos taurus JUN; Gallus gallus JUN; Mus musculus Jun; Rattus norvegicus Jun
Next: step 80, step 81

(79) State transition
Equation: c-Jun → c-Jun {active}
Location: nuclear membrane
Enzyme or catalyst: JNK1 {active} [plasma membrane]
Next: step 80, step 81

(80) Heterodimer association
Equation: c-Jun {active} + c-Fos → Complex (c-Jun/c-Fos)
Location: nuclear membrane
Where:
  c-Fos: family of Homo sapiens FOS; Bos taurus FOS; Canis lupus familiaris FOS; Danio rerio fosab; Macaca mulatta FOS; Monodelphis domestica FOS; Mus musculus Fos; Pan troglodytes FOS; Rattus norvegicus Fos; Xenopus tropicalis fos
  Complex (c-Jun/c-Fos) = complex of c-Fos, c-Jun {active}

(81) Heterodimer association
Equation: c-Jun {active} + c-Fos → Complex (c-Jun/c-Fos)
Location: nuclear membrane

(82) State transition
Equation: GTPase → GTPase {active}
Location: plasma membrane
Enzyme or catalyst: PAR {active}
Where:
  GTPase: family of Homo sapiens RHOA, RHOC, RHOB; Aspergillus nidulans FGSC A4 rhoA; Bos taurus RHOC, RHOA, RHOB; Caenorhabditis briggsae A0AAE9AC49; Caenorhabditis elegans rho-1; Candida albicans SC5314 RHO1; Danio rerio rhocb, rhoab, rhoaa; Drosophila melanogaster Rho1; Eremothecium gossypii ATCC 10895 RHO1; Gallus gallus RHOC, cRhoB; Monodelphis domestica RHOA; Mus musculus Rhoa, Rhob, Rhoc, 4930544G11Rik; Nematostella vectensis NEMVEDRAFT_v1g243859; Ornithorhynchus anatinus RHOB; Pan troglodytes RHOC, RHOA; Rattus norvegicus Rhoal1, Rhoc, Rhob; Saccharomyces cerevisiae S288C RHO1; Schizosaccharomyces pombe 972h- rho1, rho5; Sclerotinia sclerotiorum 1980 UF-70 SS1G_03867; Trichoplax adhaerens TRIADDRAFT_20369; Xenopus tropicalis rhob; Yarrowia lipolytica CLIB122 YALI0_E23001g, YALI0_D01045g
Next: step 83

(83) State transition
Equation: Akt → Akt {active}
Location: plasma membrane
Enzyme or catalyst: GTPase {active}
Where:
  Akt: family of Homo sapiens AKT1, AKT2, AKT3; Anopheles gambiae 1269396; Bos taurus AKT3, AKT1; Caenorhabditis elegans akt-1, akt-2; Canis lupus familiaris AKT3; Danio rerio akt2, akt3b; Drosophila melanogaster Akt; Gallus gallus AKT1; Macaca mulatta AKT3, AKT1; Monodelphis domestica AKT3, AKT1; Mus musculus Akt1, Akt2, Akt3; Pan troglodytes AKT3; Rattus norvegicus Akt1, Akt2
Next: step 90, step 91, step 92, step 93, step 94, step 95, step 96

(84) State transition
Equation: PIP2 → PIP3
Location: plasma membrane
Enzyme or catalyst: PI3K {active}
Next: step 85, step 86

(85) State transition
Equation: Akt → Akt {active}
Location: plasma membrane
Enzyme or catalyst: PIP3
Next: step 90, step 91, step 92, step 93, step 94, step 95, step 96

(86) State transition
Equation: Rac → Rac {active}
Location: plasma membrane
Enzyme or catalyst: PIP3
Where:
  Rac: family of Homo sapiens PRR5, ARHGAP8, ARHGAP1; Bos taurus ARHGAP1; Caenorhabditis briggsae A0AAE9J7D1; Caenorhabditis elegans rga-1; Canis lupus familiaris ARHGAP1; Drosophila melanogaster RhoGAP68F; Macaca mulatta ARHGAP8, ARHGAP1; Monodelphis domestica F6W5V4; Mus musculus Arhgap8, Arhgap1, Prr5; Pan troglodytes ARHGAP1, PRR5; Rattus norvegicus Arhgap1, Prr5, Arhgap8

(87) Heterodimer association
Equation: Notch [plasma membrane] + Delta/Serrate → Complex (Notch/Delta/ Serrate) [plasma membrane]
Where:
  Notch: family of Homo sapiens NOTCH2, NOTCH4, NOTCH1; Bos taurus NOTCH2; Canis lupus familiaris NOTCH1, NOTCH2; Drosophila melanogaster N; Macaca mulatta NOTCH1, NOTCH2; Mus musculus Notch2, Notch4; Pan troglodytes NOTCH1, NOTCH4; Rattus norvegicus Notch2, Notch1
  Delta/Serrate: family of Homo sapiens DLL3, JAG1, JAG2, DLK1, DLL4, DLL1; Anopheles gambiae AGAP010940; Bos taurus DLL4, JAG1; Canis lupus familiaris DLL4, JAG1; Danio rerio jag1b, dlb, jag1a, jag2b, dlc, dld, dla; Drosophila melanogaster C901, Delta, Ser; Gallus gallus JAG1, JAG2; Macaca mulatta DLL3, DLK1, JAG1, DLL4; Monodelphis domestica F7C1Q4; Mus musculus Jag2, Dll4, Dll1, Dll3, Dlk1, Jag1; Ornithorhynchus anatinus JAG1; Pan troglodytes DLL3, DLK1, JAG1, DLL1; Rattus norvegicus Jag1, Dll3, Jag2, Dll1, Dll4, Dlk1
  Complex (Notch/Delta/ Serrate) = complex of PAR, Notch {active}, Delta/Serrate
Next: step 88

(88) State transition
Equation: CSL → CSL {active}
Location: nuclear membrane
Enzyme or catalyst: Complex (Notch/Delta/ Serrate) [plasma membrane]
Where:
  CSL: family of Homo sapiens RBPJL, RBPJ; Bos taurus RBPJ; Caenorhabditis elegans lag-1; Ciona intestinalis Su(H); Drosophila melanogaster Su(H); Gallus gallus RBPJ; Macaca mulatta RBPJ; Monodelphis domestica A0A5F8H915; Mus musculus Rbpjl, Rbpj; Ornithorhynchus anatinus RBPJ; Pan troglodytes RBPJL, RBPJ; Rattus norvegicus Rbpjl, Rbpj

(89) State transition
Equation: Akt → Akt {active}
Location: plasma membrane
Enzyme or catalyst: PI3K {active}
Next: step 90, step 91, step 92, step 93, step 94, step 95, step 96

(90) State transition
Equation: BAD {active} → BAD
Location: plasma membrane
Positive regulators: Akt {active}

(91) State transition
Equation: Caspase 9 {active} → Caspase 9
Location: plasma membrane
Positive regulators: Akt {active}
Where:
  Caspase 9: family of Homo sapiens CASP9; Macaca mulatta CASP9; Mus musculus Casp9; Pan troglodytes CASP9; Rattus norvegicus Casp9

(92) State transition
Equation: Caspase 9 {active} → Caspase 9
Location: plasma membrane
Positive regulators: Akt {active}

(93) State transition
Equation: BAD {active} → BAD
Location: plasma membrane
Positive regulators: Akt {active}

(94) State transition
Equation: Survivin → Survivin {active}
Location: plasma membrane
Enzyme or catalyst: Akt {active}
Where:
  Survivin: family of Homo sapiens BIRC5; Bos taurus BIRC5; Canis lupus familiaris BIRC5; Gallus gallus BIRC5; Mus musculus Birc5; Xenopus tropicalis birc5l

(95) State transition
Equation: eNOS + Ca2+ → Complex (eNOS/Ca2+
Location: plasma membrane
Enzyme or catalyst: Akt {active}
Where:
  eNOS: family of Homo sapiens NOS3; Bos taurus NOS3; Canis lupus familiaris NOS3; Macaca mulatta NOS3; Monodelphis domestica NOS3; Mus musculus Nos3; Pan troglodytes NOS3; Rattus norvegicus Nos3
  Complex (eNOS/Ca2+ = complex of eNOS {active}, Ca2+

(96) State transition
Equation: eNOS + Ca2+ → Complex (eNOS/Ca2+
Location: plasma membrane
Enzyme or catalyst: Akt {active}

(97) Heterodimer association
Equation: Fzd [plasma membrane] + Wnt → Complex (Wnt/Fzd) [plasma membrane]
Where:
  Fzd: family of Homo sapiens FZD3, FZD5, FZD1, FZD2; Bos taurus FZD3, FZD2, FZD1, FZD5; Canis lupus familiaris FZD5, FZD3; Danio rerio fzd2, fzd5, fzd8b; Drosophila melanogaster fz, fz3; Gallus gallus FZD1; Macaca mulatta FZD3; Monodelphis domestica FZD3, F7E9U1, FZD2; Mus musculus Fzd5, Fzd3, Fzd1, Fzd2; Ornithorhynchus anatinus FZD2; Pan troglodytes FZD2, FZD3, FZD5; Rattus norvegicus Fzd5, Fzd2, Fzd1
  Wnt: family of Homo sapiens WNT10A, WNT5A, WNT7B, WNT2B, WNT5B, WNT1, WNT7A, WNT10B, WNT2; Anopheles gambiae AGAP009734; Bos taurus WNT1, WNT7A, WNT2, WNT5A, WNT2B, WNT10A; Branchiostoma floridae LOC118415326, LOC118405857; Caenorhabditis briggsae A0AAE9ABW3; Caenorhabditis elegans cwn-2; Canis lupus familiaris WNT10A, WNT7A, WNT5A; Ciona intestinalis wnt5; Danio rerio wnt7aa, wnt2, wnt1, wnt10a, wnt7bb, wnt5b; Drosophila melanogaster Wnt2, Wnt5, wg; Gallus gallus WNT5A, WNT7A, WNT2B, WNT7B; Macaca mulatta WNT10B, WNT1, WNT7B, WNT5B, WNT2B, WNT7A, WNT2; Monodelphis domestica WNT5A, WNT2, WNT2B; Mus musculus Wnt7a, Wnt2b, Wnt5a, Wnt10a, Wnt1, Wnt10b, Wnt2, Wnt7b, Wnt5b; Ornithorhynchus anatinus WNT2; Pan troglodytes WNT10A, WNT2B, WNT10B, WNT1, WNT5B, WNT2; Rattus norvegicus Wnt5b, Wnt10a, Wnt7b, Wnt7a, Wnt1, Wnt5a, Wnt2b, Wnt10b; Xenopus tropicalis wnt1
  Complex (Wnt/Fzd) = complex of Wnt, Fzd {active}
Next: step 98

(98) State transition
Equation: Dsh → Dsh {active}
Location: plasma membrane
Enzyme or catalyst: Complex (Wnt/Fzd)
Where:
  Dsh: family of Homo sapiens DVL3, DVL1, DVL2; Bos taurus DVL3, DVL2; Caenorhabditis elegans mig-5, dsh-2; Canis lupus familiaris DVL1, DVL2, DVL3; Ciona intestinalis dsh; Danio rerio dvl3a; Drosophila melanogaster dsh; Gallus gallus DVL2; Macaca mulatta DVL3; Monodelphis domestica F6TYA8, F7BUW7; Mus musculus Dvl2, Dvl3, Dvl1; Pan troglodytes DVL3, DVL1, DVL2; Rattus norvegicus Dvl2, Dvl3, Dvl1

(99) Heterodimer association
Equation: GSK3beta + Axin + APC → Complex (Axin/APC/ GSK3beta)
Location: plasma membrane
Where:
  GSK3beta: family of Homo sapiens GSK3B; Caenorhabditis elegans gsk-3; Ciona intestinalis gsk; Danio rerio gsk3bb, gsk3ba; Dictyostelium discoideum gskA; Drosophila melanogaster gskt; Gallus gallus GSK3A; Macaca mulatta GSK3B; Monodelphis domestica GSK3B; Mus musculus Gsk3b; Rattus norvegicus Gsk3b; Strongylocentrotus purpuratus LOC764638
  Axin: family of Homo sapiens AXIN1; Anopheles gambiae 1281346; Canis lupus familiaris AXIN2; Danio rerio axin1, axin2; Gallus gallus AXIN1; Macaca mulatta AXIN1; Mus musculus Axin2, Axin1; Pan troglodytes AXIN1, AXIN2; Rattus norvegicus Axin1, Axin2
  APC: family of Homo sapiens APC2, APC; Bos taurus APC; Drosophila melanogaster Apc, Apc2; Macaca mulatta APC2; Mus musculus Apc2, Apc; Pan troglodytes APC; Rattus norvegicus Apc2, Apc
  Complex (Axin/APC/ GSK3beta) = complex of GSK3beta, APC {active}, Axin {active}
Next: step 100

(100) State transition
Equation: beta catenin {active} → beta catenin
Location: plasma membrane
Regulated by: Complex (Axin/APC/ GSK3beta)
Where:
  beta catenin: family of Homo sapiens CTNNB1; Bos taurus CTNNB1; Canis lupus familiaris CTNNB1; Danio rerio ctnnb2, ctnnb1; Drosophila melanogaster arm; Macaca mulatta CTNNB1; Monodelphis domestica CTNNB1; Mus musculus Ctnnb1; Ornithorhynchus anatinus CTNNB1; Pan troglodytes CTNNB1; Rattus norvegicus Ctnnb1; Strongylocentrotus purpuratus LOC576711

(101) State transition
Equation: TCF → TCF {active}
Location: nuclear membrane
Enzyme or catalyst: beta catenin {active} [plasma membrane]
Where:
  TCF: family of Homo sapiens TCF7L2, TCF7; Mus musculus Tcf7l2

Genes (152): AKT1, AKT2, AKT3, ANGPT1, ANGPT2, APC, APC2, ARAF, ARHGAP1, ARHGAP8, AXIN1, BIRC5, BRAF, CASP9, CRK, CRKL, CRYAA, CRYAB, CTNNB1, DLK1, DLL1, DLL3, DLL4, DOK1, DOK2, DOK3, DVL1, DVL2, DVL3, EFNB1, EFNB2, EPHA3, EPHB1, EPHB2, EPHB3, ETS1, F2R, F3, F7, FGF1, FGFR1, FOS, FRS2, FRS3, FZD1, FZD2, FZD3, FZD5, GRAP, GRB14, GRB7, GSK3B, HIF1A, HRAS, HSPB1, JAG1, JAG2, JAK1, JUN, KDR, LPXN, MAP2K1, MAP2K2, MAP2K4, MAP3K1, MAPK1, MAPK14, MAPK3, MAPK8, MAPKAPK2, MAPKAPK3, NCK1, NCK2, NOS3, NOTCH1, NOTCH2, NOTCH4, NRAS, PAK1, PAK2, PAK3, PDGFA, PDGFB, PDGFC, PDGFD, PDGFRA, PDGFRB, PIK3C2A, PIK3C2B, PIK3C3, PIK3CA, PIK3CB, PIK3CD, PIK3CG, PIK3R1, PIK3R2, PIK3R3, PLA2G4A, PLA2G4B, PLA2G4C, PLA2G4D, PLCG1, PLCG2, PLD1, PLD2, PRKCA, PRKCB, PRKCD, PRKCE, PRKCG, PRKCH, PRKCI, PRKCQ, PRKCZ, PRKD1, PRKD2, PRKD3, PRR5, PTK2, PTPRB, PXN, RAF1, RASA1, RBPJ, RBPJL, RHOA, RHOB, RHOC, SH2D2A, SHC1, SHC2, SOS1, SOS2, SPHK1, SPHK2, SRC, STAT1, STAT3, TCF7, TCF7L2, TEK, TGFB1I1, VEGFA, WNT1, WNT10A, WNT10B, WNT2, WNT2B, WNT5A, WNT5B, WNT7A, WNT7B